A KEGG ortholog group

Pathways:
NOD-like receptor signaling pathway (map04621)

Diseases:
Hyaline fibromatosis syndrome (H00614)
Infantile hemangioma (H01482)
GAPO syndrome (H02901)

Name of this ortholog: anthrax toxin receptor
KEGG ortholog K20909
Symbol: ANTXR

Genes in model organisms:
Homo sapiens (human): ANTXR2, ANTXR1
Mus musculus (house mouse): Antxr1, Antxr2
Rattus norvegicus (rat): Antxr2, Antxr1
Danio rerio (zebrafish): antxr1b, antxr2a, antxr2b, antxr1d, antxr1c, antxr1a

References:
Bradley KA et al. Identification of the cellular receptor for anthrax toxin. Nature 414:225-9 (2001) doi:10.1038/n35101999
Scobie HM et al. Human capillary morphogenesis protein 2 functions as an anthrax toxin receptor. Proc Natl Acad Sci U S A 100:5170-4 (2003) doi:10.1073/pnas.0431098100
